Kinetic measurements of one enzymatic reaction
Clostridium perfringens: 7alpha-hydroxysteroid dehydrogenase (EC 1.1.1.159). Source: Degradation of steroids by intestinal bacteria. II. Enzymes catalysing the oxidoreduction of the 3 alpha-, 7 alpha- and 12 alpha-hydroxyl groups in cholic acid, and the dehydroxylation of the 7-hydroxyl group (PMID 4392598).
  forward direction; rate law Michaelis-Menten; pH 8.8, 22 °C; concentration(Chenodeoxycholate) 4e-05 to 0.001 M, concentration(NADP+) 0.000267 M, Km(Chenodeoxycholate) 0.00043 M
Homo sapiens: 3alpha-hydroxysteroid dehydrogenase (B-specific) (EC 1.1.1.50), AKR1C4 (P17516). Source: Structural and functional comparison of two human liver dihydrodiol dehydrogenases associated with 3 alpha-hydroxysteroid dehydrogenase activity (PMID 1554355).
  forward direction; tissue liver; rate law Michaelis-Menten; pH 7.4, 25 °C; kcat 0.03167 s^-1, Km(Chenodeoxycholate) 1.1e-06 M, concentration(NADP+) 0.00025 M
Mesocricetus auratus: 11beta-hydroxysteroid dehydrogenase (EC 1.1.1.146), HSD11B1 (Q6R0J2). Source: Purification and characterization of hamster liver microsomal 7alpha-hydroxycholesterol dehydrogenase. Similarity to type I 11beta-hydroxysteroid dehydrogenase (PMID 9632680).
  forward direction; tissue liver

Reaction: NADP+ + Chenodeoxycholate <-> H+ + NADPH + 3alpha-Hydroxy-7-oxo-5beta-cholanate (SABIO-RK)